Organism: Homo sapiens
Source: CollecTRI
Content: signed transcription factor to target gene interactions collected from curated and text-mined resources

Repressed targets (1):
- NPPA (natriuretic peptide A): SIGNOR, TRRUST; PMID 18273862

Transcription factor: ANKRD1 (ankyrin repeat domain 1)
